MNXR147456: Anilide amidohydrolase

Reaction: Anilide + H2O = Carboxylic acid + aniline
Not balanced or not checked.
Compounds:
- Anilide (MNXM729509; seedM:cpd11863), C7H6NO*, charge 0, SMILES [*]C(=O)NC1=CC=CC=C1
- H2O (WATER; mnx:WATER), H2O, charge 0, SMILES [H]O[H]
- Carboxylic acid (MNXM739620; seedM:cpd00049), CHO2*, charge 0, SMILES [*]C(=O)O[H]
- aniline (MNXM741; chebi:17296), C6H7N, charge 0, SMILES NC1=CC=CC=C1
EC numbers: 3.5.1.13 (aryl-acylamidase)

The same reaction in each source database:
- ModelSEED rxn06058 (Anilide amidohydrolase; R01862): H2O + Anilide = Carboxylic acid + H+ + Aniline
